Regulated entity: H2AC1
Type: protein
Organism: Homo sapiens
Identifier: Q96QV6
Protein name: Histone H2A type 1-A

Curated causal relations that act on it:
DZIP3 (E3 ubiquitin-protein ligase DZIP3) up-regulates the activity of H2AC1 by monoubiquitination at Lys119 (IQAVLLPkKTESHHH).
  Evidence (PMID 18206970; Homo sapiens, HEK-293 cell): 2A-HUB catalyzes monoubiquitination of H2A at lysine 119, functioning as a combinatoric component of the repression machinery required for specific gene regulation programs. Thus, 2A-HUB mediates a selective repression of a specific set of chemokine genes in macrophages, critically modulating migratory responses to TLR activation. H2A monoubiquitination acts to prevent FACT recruitment at the transcriptional promoter region, blocking RNA polymerase II release at the early stage of elongation.

SLBP (Histone RNA hairpin-binding protein) increases the expression of H2AC1 by translation regulation.
  Evidence (PMID 19155325; Homo sapiens, U2-OS cell): Synthesis of mature histone mRNA requires only a single processing reaction: an endonucleolytic cleavage between a conserved stem-loop and a purine-rich downstream element to form the 3' end. The stem-loop binding protein (SLBP) is required for processing, and following processing, histone mRNA is transported to the cytoplasm, where SLBP participates in translation of the histone mRNA We used radiolabeled probes generated by PCR targeting the open reading frame (ORF) to detect histones H2A, H2B, H3, H4, and H1 and used 7SK snRNA as a loading control (Fig. 2A). The abundance of histone H2A, H2B, H3, and H4 mRNAs is reduced to 37% to 70% of control levels in the SLBP knockdown cells when compared to the C2 control.